Equation: gamma-tocotrienol = 6-geranylgeranyl-2,3-dimethylbenzene-1,4-diol
Left side:
- gamma-tocotrienol [γ-tocotrienol]: CHEBI:33277; formula C28H42O2, charge 0; SMILES CC(C)=CCC/C(C)=C/CC/C(C)=C/CC[C@]1(C)CCc2cc(O)c(C)c(C)c2O1
Right side:
- 6-geranylgeranyl-2,3-dimethylbenzene-1,4-diol [2,3-dimethyl-6-geranylgeranyl-1,4-benzoquinol]: CHEBI:75412; formula C28H42O2, charge 0; SMILES CC(C)=CCC/C(C)=C/CC/C(C)=C/CC/C(C)=C/Cc1cc(O)c(C)c(C)c1O
Reaction SMILES (left to right): CC(C)=CCC/C(C)=C/CC/C(C)=C/CC[C@]1(C)CCC2=C/C(O)=C(C)/C(C)=C\2O1>>CC(C)=CCC/C(C)=C/CC/C(C)=C/CC/C(C)=C/CC1=C(O)C(C)=C(C)C(O)=C1
Status: approved, chemically balanced.

Enzymes curated in Swiss-Prot (1 proteins, 1 organisms):
- Arabidopsis thaliana (Mouse-ear cress): VTE1 (Q94FY7)

Literature: PMID:12213958, PMID:12913173

Enzyme classification: EC 5.5.1.24, tocopherol cyclase
Gene Ontology function: GO:0009976 tocopherol cyclase activity
Cross-references: MetaCyc RXN-14922; KEGG R10624
Rhea entry RHEA:38023.
